PRPSAP1: pathway-derived functional interactions
Reactome functional interaction network. Organism: Homo sapiens.

- PRPSAP1 is acted on by [expression control] RAD21.